ANG (angiogenin, ribonuclease, RNase A family, 5)
Signalling relations curated in SPIKE. Organism: Homo sapiens.

- Interacts with: PTEN (IP) [PMID 16169070]; ATP6AP1 (IP) [PMID 16169070]; ACTN2 (Y2H) [PMID 17145710]; CRIPTO (IP) [PMID 16169070]; CRIPTO3 (Y2H) [PMID 16169070]